Organism: Homo sapiens

Receptors in cell-cell communication lists:
1. AR (Androgen receptor): listed by MetaLinksDB; metabolite binding; score 387

Ligand: 4-Androstenediol